Organism: Escherichia coli (strain SMS-3-5 / SECEC)

Sub-pathway: XMP from xanthine
Step 1 of 1: Xanthine-guanine phosphoribosyltransferase, gene gpt (EcSMS35_0292), UniProt B1LHT4, EC 2.4.2.-, 2.4.2.22
  guanine + 5-phospho-alpha-D-ribose 1-diphosphate => GMP + diphosphate [RHEA:25424]
  xanthine + 5-phospho-alpha-D-ribose 1-diphosphate => XMP + diphosphate [RHEA:10800]
  hypoxanthine + 5-phospho-alpha-D-ribose 1-diphosphate => IMP + diphosphate [RHEA:17973]
  Cofactors: Mg(2+)
  Location: Cell inner membrane; Peripheral membrane protein
  Function: Purine salvage pathway enzyme that catalyzes the transfer of the ribosyl-5-phosphate group from 5-phospho-alpha-D-ribose 1-diphosphate (PRPP) to the N9 position of the 6-oxopurines guanine and xanthine to form the corresponding ribonucleotides GMP (guanosine 5'-monophosphate) and XMP (xanthosine 5'-monophosphate), with the release of PPi. To a lesser extent, also acts on hypoxanthine.
  Evidence for the pathway: by sequence model

Pathway: XMP biosynthesis via salvage pathway (purine metabolism) in Escherichia coli (strain SMS-3-5 / SECEC).
